Lung Neoplasms
Organism: Homo sapiens
Source: DisGeNet, disease

Members (235):
- A2M, ACE, ACSM1, ACTB, ADA, ADAM28, AKT1, ALX4, ANK3, ANKRD18A, ANXA2, APC, APOA1, APOC3, APOE, ATG101, ATOX1, AVPI1, AZGP1, BAP1, BCL2L1, BECN1, BHLHE41, BIRC5, BRAF, BRCA2, CA12, CALML3, CASP8, CCL18, CCN1, CCN2, CCND1, CCND2, CCNG1, CD274, CDH13, CDKN1A, CDKN1B, CDKN1C, CDKN2A, CEACAM1, CES1, CHEK2, CHRNA2, CHRNA3, CHRNA5, CHRNA7, CHRNB4, CHST15
- CLCA2, CLPTM1L, CLTB, COL6A1, COX17, CPE, CRP, CTNNB1, CWH43, CXCL14, CYP1A2, CYP1B1, CYP24A1, CYP2A6, CYP2E1, DAB2IP, DAPK1, DDR1, DLEC1, DNAI7, DNASE1L3, DNMT3A, DOK1, DOK2, DOK3, DPYD, EAF2, EEF2, EFEMP1, EFNB2, EGFR, EGR1, EHMT2, EMX2, EPHX1, ERBB2, ERBB3, ERCC1, ERCC6, ERGIC3, ESR1, FAS, FASLG, FGF9, FGFR1, FGFR2, FHIT, FOS, FOSB, FOSL2
- FOXM1, GAST, GATA6, GC, GCLC, GJA1, GJB1, GPX1, GPX3, GRB7, GSTM1, GSTP1, GSTT1, HES1, HEY1, HILPDA, HMOX1, HRAS, HTRA1, ID3, IDS, IER2, IFNG, IGBP1, IKBKG, IL10, IL1B, IL1R2, IL2, IL24, IL6, IQSEC1, IRF1, JAG1, JUN, JUNB, JUND, KRAS, LMNTD1, MAP2K7, MAP3K8, MAP4K4, MAPK1, MAPK14, MAPK3, MARCKS, MCL1, MET, MMP1, MMP10
- MPO, MPP1, MTHFR, MYC, NFYA, NOS2, NOTCH2, NOTCH3, NPPA, NRG1, OGG1, PCNA, PDCD4, PDLIM4, PGGT1B, PIK3CA, PON1, PPBP, PPP2R1B, PRDX1, PRDX6, PRKN, PTEN, PTGIS, PTMA, PYCARD, RAD21, RAD52, RAF1, RAMP2, RARB, RASSF1, RCHY1, RICTOR, RIOX2, RIT1, RNASET2, ROBO1, RTEL1, RUNX3, SECISBP2L, SELENBP1, SELENOP, SERPINA1, SERPING1, SFTPB, SFTPD, SIDT2, SLC3A2, SLC67A1
- SLC7A5, SLCO1B3, SMARCC1, SMC2, SND1, SOX2, SOX30, SOX9, SPP1, SPRY2, STAT5A, STIM1, STK11, STN1, TEP1, TERT, TFRC, TGFB1, TGFBR2, TLR4, TMEM45A, TNF, TP53, TP63, TP73, TSHR, TTR, TYMS, TYRP1, UGT2B17, USP18, VHL, WNT5A, WT1, XPC